Caption: Generalized Mechanism of PD 1 and PDL1 Degradation by microRNA. Likewise, other types of regulatory ncRNA, such as circRNA, lncRNA, siRNA also follow this pathway for regulation of PD1-PDL1
Paper: Recent Advances in Cancer Immunotherapy Aided by Regulatory Non-Coding RNA: A Review. Debabrat Baishya, et al. Asian Pac J Cancer Prev. 2025;26(6). PMC12374534, F2
Pathway figure: Generalized Mechanism of PD 1 and PDL1 Degradation by microRNA
